Aldehyde oxidase (Uncharacterized protein, XELAEV_18044928mg, UniProt A0A1L8EWW1)

Organism: not recorded
Cofactors: 2Fe-2S, FAD

Reactions catalysed:
1-Methylnicotinamide + Oxygen + Water => N1-Methyl-2-pyridone-5-carboxamide + Hydrogen peroxide + Hydrogen Ion
1-Methylnicotinamide + Oxygen + Water => N1-Methyl-4-pyridone-3-carboxamide + Hydrogen peroxide + Hydrogen Ion
Pyridoxal + Oxygen + Water => 4-Pyridoxic acid + Hydrogen peroxide